Heptaketide hydrolyase ayg1 (gene AYG1, UniProt Q4WZB3, HMDBP13692); also called Conidial pigment biosynthesis protein ayg1

Organism: Aspergillus fumigatus Af293
EC: 3.7.1.-
Specific function: Heptaketide hydrolyase; part of the gene cluster that mediates the biosynthesis of dihydroxynaphthalene (DHN)-melanin, a bluish-green pigment and a structural component of the conidial wall (PubMed:10515939, PubMed:11350964, PubMed:15310761, PubMed:19156203). The first step of the pathway is the production of the heptaketide naphtopyrone YWA1 by the polyketide synthase alb1 though condensation of acetyl-CoA with malonyl-CoA (PubMed:10515939). The naphtopyrone YWA1 is then converted to the pentaketide 1,3,6,8-tetrahydroxynaphthalene (1,3,6,8-THN) by the heptaketide hydrolyase ayp1 though chain-length shortening (PubMed:10515939, PubMed:11350964). 1,3,6,8-THN is substrate of the hydroxynaphthalene reductase arp2 to yield scytalone (PubMed:10515939, PubMed:11350964, PubMed:15310761). The scytalone dehydratase arp1 then reduces scytalone to 1,3,8-THN (PubMed:10515939). 1,3,8-THN is also substrate of the hydroxynaphthalene reductase arp2 to yield vermelone (PubMed:10515939). Vermelone is further converted by the multicopper oxidase abr1 to 1,8-DHN (PubMed:10515939). Finally the laccase abr2 transforms 1,8-DHN to DHN-melanin (PubMed:10515939). DHN-melanin biosynthesis appears to be initiated in endosomes where early enzymes (abl1, ayg1, arp1 and arp2) localize, with exocytosis leading to melanin deposition on the cell surface where late enzymes (abr1 and abr2) localize (PubMed:26972005). DHN-melanin is an important structural component of the outer cell wall and is required for the presence of conidial surface hydrophobins (PubMed:19703288). DHN-melanin plays also a crucial role in fungal virulence, including a protective role against the host's immune defenses (PubMed:19156203, PubMed:20145078, PubMed:21501368, PubMed:21747802, PubMed:21573171, PubMed:24818666). DHN-melanin protects also conidia against amoeba predation (PubMed:25684622).
Domains: DUF1100 (PF06500)

Associated metabolites:
Laccase

Pathways:
melanin biosynthesis

Gene Ontology:
Biological process: polyketide catabolic process; melanin biosynthetic process; pigment biosynthetic process
Cellular component: endosome
Molecular function: hydrolase activity

References:
PMID 16372009, PMID 10515939, PMID 19703288, PMID 19156203, PMID 20145078, PMID 21747802, PMID 21573171, PMID 24818666, PMID 25684622, PMID 11350964, PMID 15310761, PMID 21501368, PMID 26972005